1-Phosphatidyl-1D-myo-inositol 5-phosphate (cpd13385) in ModelSEED biochemistry

formula C11H15O16P2R2, charge -3, mass 468.0; SMILES *C(=O)OC[C@H](COP(=O)([O-])O[C@H]1[C@H](O)[C@@H](OP(=O)([O-])[O-])[C@H](O)[C@@H](O)[C@H]1O)OC(*)=O

Synonyms: 1,2-Diacyl-sn-glycero-3-phospho-(1'-myo-inositol-5'-phosphate); 1-phosphatidyl-1D-myo-inositol 5-phosphate trianion; 1-phosphatidyl-1D-myo-inositol 5-phosphate trianions; 2,3-bis(alkanoyloxy)propyl (1R,2R,3R,4R,5S,6R)-2,3,4,6-tetrahydroxy-5-(phosphonatooxy)cyclohexyl phosphate; a 1,2-diacyl-sn-glycero-3-phospho-(1D-myo-inositol-5-phosphate)

KEGG C11557; ChEBI 57795

Formed in:
- H2O + Phosphatidylinositol-4,5-bisphosphate <=> Phosphate + 1-Phosphatidyl-1D-myo-inositol 5-phosphate (rxn14353, EC 3.1.3.78)
- H2O + 1-Phosphatidyl-1D-myo-inositol 3,5-bisphosphate <=> Phosphate + 1-Phosphatidyl-1D-myo-inositol 5-phosphate (rxn50927)
- ATP + L-1-phosphatidyl-inositols <=> ADP + H+ + 1-Phosphatidyl-1D-myo-inositol 5-phosphate (rxn51960)
Consumed in:
- ATP + 1-Phosphatidyl-1D-myo-inositol 5-phosphate <=> ADP + H+ + Phosphatidylinositol-4,5-bisphosphate (rxn06977, EC 2.7.1.149)
- H2O + 1-Phosphatidyl-1D-myo-inositol 5-phosphate <=> Phosphate + L-1-phosphatidyl-inositols (rxn51329)